EC 3.4.24.11: neprilysin (BRENDA) (part 6 of 9)
Reaction: preferential cleavage of polypeptides between hydrophobic residues, particularly with Phe or Tyr at P1'

KM (continued):
- 0.104 mM for D-Ala2-Leu5-enkephalin; Sus scrofa [Relton 1983]
- 0.106 mM for Physalaemin; Sus scrofa [Kenny 1985]
- 0.109 mM for Ala-Leu-enkephalin (wild type enzyme); Oryctolagus cuniculus [Dion 1997]
- 0.11 mM for Nalpha-benzoyl-Gly-Arg-Arg-Phe-2-naphthylamide; Bos taurus [Orlowski 1981]
- 0.11 mM for Nalpha-benzoyl-Gly-Gly-Arg-Leu-2-naphthylamide; Bos taurus [Orlowski 1981]
- 0.111 mM for Leu5-enkephalin-Arg6; Sus scrofa [Kenny 1985]
- 0.1114 mM for angiotensin(1-9) (37°C, pH 7.4); Homo sapiens [Rice 2004]
- 0.119 mM for dynorphin(1-9); Sus scrofa [Kenny 1985]
- 0.12 mM for bradykinin; Oryctolagus cuniculus [Welches 1993]
- 0.12 mM for glutaryl-Ala-Ala-Phe-4-methoxy-2-naphthylamine; Rattus norvegicus [Jackson 1986]
- 0.13 mM for N-benzyoxycarbonyl-Gly-Gly-Leu 2-naphthylamide; Bos taurus [Orlowski 1981]
- 0.133 mM for His-Lys-Thr-Asp-Ser-Phe-Val-Gly-Leu-Met-NH2; Sus scrofa [Hooper 1985]
- 0.135 mM for alpha-neoendorphin; Lactococcus lactis [Lian 1996]
- 0.15 mM for gastri-releasing peptide (wild-type enzyme, pH and temperature not specified in the publication); Homo sapiens [Webster 2014]
- 0.162 mM for bradykinin; Homo sapiens [Welches 1993]
- 0.179 mM for angiotensin II (37°C, pH 7.4); Homo sapiens [Rice 2004]
- 0.18 mM for Nalpha-benzoyl-Gly-Arg-Arg-Leu-2-naphthylamide; Bos taurus [Orlowski 1981]
- 0.19 mM for Nalpha-benzoyl-Gly-Arg-Leu-2-naphthylamide; Bos taurus [Orlowski 1981]
- 0.19 mM for Substance P; Homo sapiens [Welches 1993]
- 0.2 mM for Leu-enkephalin; Lactococcus lactis [Lian 1996]
- 0.24 mM for D-Ala2-Leu5-enkephalin (mutant enzyme R102M/N542G); Oryctolagus cuniculus [Dion 1997]
- 0.25 mM for benzyloxycarbonyl-Ala-Gly-Leu-Ala; Rattus norvegicus [Jackson 1986]
- 0.296 mM for cholecystokinin-8; Sus scrofa [Kenny 1985]
- 0.298 mM for dynorphin A-8; Lactococcus lactis [Lian 1996]
- 0.3 mM for Nalpha-benzoyl-Gly-Arg-Arg-Ala-2-naphthylamide; Bos taurus [Orlowski 1981]
- 0.32 mM for Tyr-D-Ala-Gly-Phe-met-NH2; Rattus norvegicus [Malfroy 1982]
- 0.35 mM for hippuryl-Arg-Arg-Leu-2-naphthylamide; Rattus norvegicus [Malfroy 1982]
- 0.38 mM for hippuryl-Arg-Arg-Ala-2-naphthylamide; Rattus norvegicus [Malfroy 1982]
- 0.41 mM for Met-enkephalin amide; Lactococcus lactis [Lian 1996]
- 0.42 mM for N-(4-carboxybutanoyl)-L-alanyl-L-alanyl-N-(4-methoxynaphthalen-2-yl)-L-phenylalaninamide; Bos taurus [Orlowski 1981]
- 0.432 mM for D-Ala2-Met5-enkephalinamide; Sus scrofa [Kenny 1985]
- 0.45 mM for succinyl-Arg-Arg-Leu-2-naphthylamide; Bos taurus [Orlowski 1981]
- 0.59 mM for glutaryl-Ala-Ala-Phe-2-naphthylamide; Bos taurus [Orlowski 1981]
- 0.612 mM for Leu-enkephalinamide; Lactococcus lactis [Lian 1996]
- 0.68 mM for Leu5-enkephalinamide; Sus scrofa [Kenny 1985]
- 0.755 mM for Luteinizing hormone-releasing hormone; Rattus norvegicus, Sus scrofa [Stephenson 1988, Welches 1993]
- 0.773 mM for D-Ala2-Leu5-enkephalinamide; Sus scrofa [Kenny 1985]
- 0.9981 mM for 2-aminobenzoyl-RKFK-2,4-dinitrophenyl ester; Homo sapiens [Barros 2007]
- 1.399 mM for D-Ala2-Leu5-enkephalin (mutant enzyme N542G); Oryctolagus cuniculus [Dion 1997]
- 2.137 mM for D-Ala2-Leu5-enkephalin (mutant enzyme R102M/N542G); Oryctolagus cuniculus [Dion 1997]
- 34.1 mM for angiotensin I (37°C, pH 7.4); Homo sapiens [Rice 2004]

kcat:
- 0.0483 s-1 for Nalpha-benzoyl-Gly-Arg-Leu-2-naphthylamide; Bos taurus [Orlowski 1981]
- 0.05 s-1 for benzoyl-Gly-Gly-Arg-Leu-2-naphthylamide; Bos taurus [Orlowski 1981]
- 0.0551 s-1 for angiotensin I (37°C, pH 7.4); Homo sapiens [Rice 2004]
- 0.105 s-1 for N-benzyoxycarbonyl-Gly-Gly-Leu-2-naphthylamide; Bos taurus [Orlowski 1981]
- 0.147 s-1 for Nalpha-benzoyl-Gly-Arg-Arg-Ala-2-naphthylamide; Bos taurus [Orlowski 1981]
- 0.383 s-1 for Nalpha-benzoyl-Gly-Lys-Lys-Arg-Arg-Leu-2-naphthylamide; Bos taurus [Orlowski 1981]
- 0.5 s-1 for Met-enkephalin amide; Lactococcus lactis [Lian 1996]
- 0.68 s-1 for endothelin-1 (wild-type enzyme, pH and temperature not specified in the publication); Homo sapiens [Webster 2014]
- 0.767 s-1 for gastrin G-17 (sulfated); Homo sapiens [Pauwels 1989]
- 0.83 s-1 for amyloid beta peptide1-40 (wild-type enzyme, pH and temperature not specified in the publication); Homo sapiens [Webster 2014]
- 0.883 s-1 for Gly-Trp-Gly; Rattus norvegicus [Malfroy 1987a]
- 1.07 s-1 for gastrin G-17 (unsulfated); Homo sapiens [Pauwels 1989]
- 1.7 s-1 for adrenocorticotropic hormone; Lactococcus lactis [Lian 1996]
- 1.8 s-1 for Vasoactive intestinal peptide; Lactococcus lactis [Lian 1996]
- 1.82 s-1 for Nalpha-benzoyl-Gly-Lys-Arg-Arg-Leu-2-naphthylamide; Bos taurus [Orlowski 1981]
- 1.9 s-1 for amyloid beta peptide1-40 (mutant G714K, pH and temperature not specified in the publication); Homo sapiens [Webster 2014]
- 1020 s-1 for D-Ala2-Leu5-enkephalin (wild type enzyme); Oryctolagus cuniculus [Dion 1997]
- 106 s-1 for bradykinin; Rattus norvegicus [Stephenson 1988]
- 11 s-1 for nociceptin (wild-type enzyme, pH and temperature not specified in the publication); Homo sapiens [Webster 2014]
- 1260 s-1 for D-Ala2-Leu5-enkephalin (mutant enzyme R102M); Oryctolagus cuniculus [Dion 1997]
- 13 s-1 for neurotensin (wild-type enzyme, pH and temperature not specified in the publication); Homo sapiens [Webster 2014]
- 14 s-1 for dynorphin A-6; Lactococcus lactis [Lian 1996]
- 14 s-1 for Luteinizing hormone-releasing hormone; Rattus norvegicus [Stephenson 1988]
- 15 s-1 for dansyl-Gly-Trp-Gly; Rattus norvegicus [Malfroy 1987a]
- 15 s-1 for Leu-enkephalin; Lactococcus lactis [Lian 1996]
- 16 s-1 for bradykinin (wild-type enzyme, pH and temperature not specified in the publication); Homo sapiens [Webster 2014]
- 17 s-1 for Neurokinin A (wild-type enzyme, pH and temperature not specified in the publication); Homo sapiens [Webster 2014]
- 17.4 s-1 for Tyr-D-Ala-Gly-Phe-Met; Rattus norvegicus [Malfroy 1982]
- 18 s-1 for Substance P (wild-type enzyme, pH and temperature not specified in the publication); Homo sapiens [Webster 2014]
- 18.6 s-1 for dynorphin A-13; Lactococcus lactis [Lian 1996]
- 19 s-1 for D-Ala2-Leu5-enkephalin (enzyme from tubules); Canis lupus familiaris [Landry 1993]
- 19.1 s-1 for dansyl-Gly-Tyr-Gly; Rattus norvegicus [Malfroy 1987a]
- 19.6 s-1 for dynorphin A-8; Lactococcus lactis [Lian 1996]
- 2 s-1 for Nalpha-benzoyl-Gly-Arg-Arg-Phe-2-naphthylamide; Bos taurus [Orlowski 1981]
- 2.1 s-1 for amyloid beta peptide1-40 (mutant G399V/G714K, pH and temperature not specified in the publication); Homo sapiens [Webster 2014]
- 2.7 s-1 for amyloid beta peptide1-40 (mutant G399V, pH and temperature not specified in the publication); Homo sapiens [Webster 2014]
- 2.8 s-1 for Arg-vasopressin (wild-type enzyme, pH and temperature not specified in the publication); Homo sapiens [Webster 2014]
- 20 s-1 for neurokinin B (wild-type enzyme, pH and temperature not specified in the publication); Homo sapiens [Webster 2014]
- 20.7 s-1 for D-Ala2-Leu5-enkephalin (enzyme from glomeruli); Canis lupus familiaris [Landry 1993]
- 21.1 s-1 for Tyr-Gly-Gly-Phe-Met; Rattus norvegicus [Malfroy 1982]
- 23.8 s-1 for dynorphin A-10; Lactococcus lactis [Lian 1996]
- 232 s-1 for D-Ala2-Leu5-enkephalin (mutant enzyme N542G); Oryctolagus cuniculus [Dion 1997]
- 24.6 s-1 for unsulfated cholecystokinin octapeptide; Homo sapiens [Pauwels 1989]
- 25.4 s-1 for dynorphin A-17; Lactococcus lactis [Lian 1996]
- 26 s-1 for beta-endorphin; Lactococcus lactis [Lian 1996]
- 26 s-1 for gastri-releasing peptide (wild-type enzyme, pH and temperature not specified in the publication); Homo sapiens [Webster 2014]
- 28 s-1 for Substance P; Lactococcus lactis [Lian 1996]
- 3.3 s-1 for GLP-1 (wild-type enzyme, pH and temperature not specified in the publication); Homo sapiens [Webster 2014]
- 3.63 s-1 for N-acetyl-Gly-Trp-Gly; Rattus norvegicus [Malfroy 1987a]
- 31.1 s-1 for sulfated cholecystokinin octapeptide; Homo sapiens [Pauwels 1989]
- 32 s-1 for somatostatin 14 (wild-type enzyme, pH and temperature not specified in the publication); Homo sapiens [Webster 2014]
- 32.2 s-1 for dynorphin A-9; Lactococcus lactis [Lian 1996]
- 4 s-1 for Nalpha-benzoyl-Gly-Arg-Arg-Leu-2-naphthylamide; Bos taurus [Orlowski 1981]
- 4.13 s-1 for dansyl-Gly-Tyr-Gly-NH2; Rattus norvegicus [Malfroy 1987a]
- 4.3 s-1 for bradykinin; Lactococcus lactis [Lian 1996]
- 4.5 s-1 for glucagon (wild-type enzyme, pH and temperature not specified in the publication); Homo sapiens [Webster 2014]
- 4.8 s-1 for gamma-endorphin (wild-type enzyme, pH and temperature not specified in the publication); Homo sapiens [Webster 2014]
- 40 s-1 for angiotensin II (37°C, pH 7.4); Homo sapiens [Rice 2004]
- 41.8 s-1 for angiotensin(1-9) (37°C, pH 7.4); Homo sapiens [Rice 2004]
- 412 s-1 for D-Ala2-Leu5-enkephalin (mutant enzyme R102M/N542G); Oryctolagus cuniculus [Dion 1997]
- 42 s-1 for Tyr-D-Ala-Gly-Phe-met-NH2; Rattus norvegicus [Malfroy 1982]
- 43.7 s-1 for glutaryl-Gly-Gly-Phe-2-naphthylamide; Sus scrofa [Fulcher 1983]
- 44.6 s-1 for alpha-neoendorphin; Lactococcus lactis [Lian 1996]
- 46.4 s-1 for benzyloxycarbonyl-Ala-Gly-Leu-Ala; Rattus norvegicus [Jackson 1986]
- 5.28 s-1 for glutaryl-Ala-Ala-Phe-4-methoxy-2-naphthylamide; Bos taurus [Orlowski 1981]
- 58.2 s-1 for glutaryl-Ala-Ala-Phe-4-methoxy-2-naphthylamine; Rattus norvegicus [Jackson 1986]
- 6.32 s-1 for succinyl-Arg-Arg-Leu-2-naphthylamide; Bos taurus [Orlowski 1981]
- 6.83 s-1 for hippuryl-Arg-Arg-Ala-2-naphthylamide; Rattus norvegicus [Malfroy 1982]
- 7.8 s-1 for Met-enkephalin; Lactococcus lactis [Lian 1996]
- 72 s-1 for hippuryl-Arg-Arg-Leu-2-naphthylamide; Rattus norvegicus [Malfroy 1982]
- 8.2 s-1 for angiotensin (wild-type enzyme, pH and temperature not specified in the publication); Homo sapiens [Webster 2014]
- 8.2 s-1 for Leu-enkephalinamide; Lactococcus lactis [Lian 1996]
- 8.9 s-1 for alpha-endorphin (wild-type enzyme, pH and temperature not specified in the publication); Homo sapiens [Webster 2014]
- 84.3 s-1 for Substance P; Rattus norvegicus [Stephenson 1988]
- 84.4 s-1 for Substance P; Sus scrofa [Matsas 1984a]
- 9.1 s-1 for somatostatin 28 (wild-type enzyme, pH and temperature not specified in the publication); Homo sapiens [Webster 2014]
- 9.87 s-1 for glutaryl-Ala-Ala-Phe-2-naphthylamide; Bos taurus [Orlowski 1981]

kcat/KM:
- 1100 mM-1 s-1 for Substance P (wild-type enzyme, pH and temperature not specified in the publication); Homo sapiens [Webster 2014]
- 13 mM-1 s-1 for endothelin-1 (wild-type enzyme, pH and temperature not specified in the publication); Homo sapiens [Webster 2014]
- 140 mM-1 s-1 for GLP-1 (wild-type enzyme, pH and temperature not specified in the publication); Homo sapiens [Webster 2014]
- 150 mM-1 s-1 for amyloid beta peptide1-40 (mutant G399V/G714K, pH and temperature not specified in the publication); Homo sapiens [Webster 2014]
- 160 mM-1 s-1 for somatostatin 28 (wild-type enzyme, pH and temperature not specified in the publication); Homo sapiens [Webster 2014]
- 170 mM-1 s-1 for gastri-releasing peptide (wild-type enzyme, pH and temperature not specified in the publication); Homo sapiens [Webster 2014]
- 1700 mM-1 s-1 for Neurokinin A (wild-type enzyme, pH and temperature not specified in the publication); Homo sapiens [Webster 2014]
- 180 mM-1 s-1 for glucagon (wild-type enzyme, pH and temperature not specified in the publication); Homo sapiens [Webster 2014]
- 380 mM-1 s-1 for gamma-endorphin (wild-type enzyme, pH and temperature not specified in the publication); Homo sapiens [Webster 2014]
- 390 mM-1 s-1 for alpha-endorphin (wild-type enzyme, pH and temperature not specified in the publication); Homo sapiens [Webster 2014]
- 4400 mM-1 s-1 for somatostatin 14 (wild-type enzyme, pH and temperature not specified in the publication); Homo sapiens [Webster 2014]
- 45 mM-1 s-1 for amyloid beta peptide1-40 (mutant G714K, pH and temperature not specified in the publication); Homo sapiens [Webster 2014]
- 450 mM-1 s-1 for Arg-vasopressin (wild-type enzyme, pH and temperature not specified in the publication); Homo sapiens [Webster 2014]
- 480 mM-1 s-1 for bradykinin (wild-type enzyme, pH and temperature not specified in the publication); Homo sapiens [Webster 2014]
- 49 mM-1 s-1 for amyloid beta peptide1-40 (mutant G399V, pH and temperature not specified in the publication); Homo sapiens [Webster 2014]
- 570 mM-1 s-1 for nociceptin (wild-type enzyme, pH and temperature not specified in the publication); Homo sapiens [Webster 2014]
- 8 mM-1 s-1 for amyloid beta peptide1-40 (wild-type enzyme, pH and temperature not specified in the publication); Homo sapiens [Webster 2014]
- 820 mM-1 s-1 for neurotensin (wild-type enzyme, pH and temperature not specified in the publication); Homo sapiens [Webster 2014]
- 920 mM-1 s-1 for neurokinin B (wild-type enzyme, pH and temperature not specified in the publication); Homo sapiens [Webster 2014]
- 970 mM-1 s-1 for angiotensin (wild-type enzyme, pH and temperature not specified in the publication); Homo sapiens [Webster 2014]

Specific activity:
- activities of recombinant wild-type and mutant enzymes with physiological substrates, overview; Homo sapiens [Sexton 2012]
- 0.0000018 µmol/min/mg (on human adipocyte membranes); Homo sapiens [Moro 2007]
- 0.000028 µmol/min/mg (in hippocampus); Rattus norvegicus [de Gortari 2007]
- 0.00006 µmol/min/mg (in olfactory tubercle-frontal cortex); Rattus norvegicus [de Gortari 2007]
- 0.00014 µmol/min/mg (in mammillary nucleus); Rattus norvegicus [de Gortari 2007]
- 0.158 µmol/min/mg (hydrolysis of insulin B-chain); Sus scrofa [Relton 1983]
- 0.203 µmol/min/mg (cleavage of succinyl-Arg-Pro-Phe-His-Leu-Leu-Val-Tyr-4-methylcoumarin 7-amide); Lactococcus lactis [Lian 1996]
- 26.3 µmol/min/mg (hydrolysis of D-Ala2-Leu5-enkephalin); Sus scrofa [Relton 1983]

Function:
- molecular dynamics (MD) simulations of NEP and modelling, overview. For substrate and inhibitor binding, Arg664 and Zn697 are identified as the most conserved residues; Homo sapiens [Ul-Haq 2016]
- protease activities of the mature form of the enzyme do not differ between lipid rafts and nonlipid rafts. Cholesterol and other lipids regulate the localization of mature enzyme to lipid rafts, where the substrate amyloid beta peptide accumulates but does not modulate the protease activity of the enzyme; Homo sapiens [Sato 2012]
- protein-ligand docking calculations predict S2' subsite residues Arg102 and Arg110 of the enzyme to participate in specific interactions with amyloid beta peptide and are a target for modification of the enzyme for higher specificity against amyloid beta peptide; Homo sapiens [Pope 2014]
- selectivity of the compound LBQ657 for NEP relative to the homologous peptidases, endothelin converting enzyme (ECE-1) and neprilysin 2 (NEP2); Homo sapiens [Schiering 2016]
- the enzyme contains the HEXXH motif. The zinc ion is coordinated by conserved residues H583 and H587 and additional coordination is provided by E646. The third conserved residue, E584, is involved in the catalytic mechanism and adopts a position above the zinc ion completing coordination sphere. Active site flexibility and modelling, overview. Enzyme crystal structure comparisons; Homo sapiens [Moss 2018]
- the enzyme is composed of an ectodomain, which contains the catalytic site, a transmembrane domain and a short intracellular domain. The structure of the ectodomain is composed of two largely alpha-helical domains that are arranged to form a central spherical water-filled core that contains the active site of the enzyme; Homo sapiens [Webster 2014]
- evolution (neprilysin is a plasma membrane glycoprotein of the neutral zinc metalloendopeptidase family); Homo sapiens [Park 2013]
- evolution (neprilysin is a zinc dependent type II integral membrane peptidase belonging to the M13 family); Homo sapiens [Schiering 2016]
- evolution (neprilysin is a zinc metalloendopeptidase belonging to the M13 family); Rattus norvegicus, Homo sapiens, Mus musculus [Marr 2014]
- evolution (sequence comparisons of NEP and NEP-2); Homo sapiens [Ul-Haq 2016]
- evolution (sequence comparisons of NEP and NEP-2 (EC 3.4.24._)); Homo sapiens [Ul-Haq 2016]
- evolution (the enzyme harbors an ectodomain, which contains the catalytic site and belongs to the M13 family of peptidases/proteases); Homo sapiens [Webster 2014]
- evolution (the enzyme is a member of the M13 subgroup of the zinc-dependent endopeptidase family); Homo sapiens [Sexton 2012]
- malfunction (NEP inhibition leads to an increased level of vasoactive peptides such as atrial natriuretic peptide, brain natriuretic peptide, bradykinin, adrenomedullin, and endothelin-1. The combination of NEP and angiotensin receptor inhibition is superior to either agent alone and leads to vasodilation and reduction of extracellular fluid via sodium excretion); Homo sapiens [Schiering 2016]
- malfunction (a lack of 465 NEP accelerates hippocampal neuron loss in relatively young transgenic mice expressing amyloid-beta4-42); Homo sapiens [Hornung 2019]
- malfunction (application of inhibitors to NEP in mouse brain produced dramatic elevations of endogenous amyloid beta peptide resulting in plaque deposition. But enzyme knockout mice show only a moderate increase in amyloid beta levels that are far from the levels needed to induce plaque deposition. This modest increase in amyloid beta peptide raises the possibility of alternative amyloid beta degrading-enzymes that are likewise sensitive to NEP-inhibitors); Mus musculus [Marr 2014]
- malfunction (application of inhibitors to NEP in rat brain produced dramatic elevations of endogenous amyloid beta peptide resulting in plaque deposition); Rattus norvegicus [Marr 2014]
- malfunction (enzyme inhibition augmentes the maximum hemodynamic effects of pulmonary vasodilation by pulmonary vasodilative vasoactive intestinal peptide, VIP, aerosol, and also leads to a significant prolongation of these effects); Homo sapiens [Leuchte 2015]
- malfunction (following overexpression of neprilysin using an adenovirus encoding neprilysin islet amyloid deposition and beta-cell apoptosis both decrease by 79%); Mus musculus [Zraika 2010]
- malfunction (in NEP/NEP2 double-knockout mice, amyloid-beta peptide levels are marginally increased (1.5 to 2fold), compared with NEP-/-/NEP2+/+ controls. Treatment of these double-knockout mice with phosphoramidon results in elevations of amyloid-beta peptide, suggesting that yet other NEP-like amyloid-beta peptide -degrading endopeptidases are contributing to amyloid-beta peptide catabolism); Mus musculus [Hafez 2011]
- malfunction (inhibitor N-phenethylphosphonyl-L-leucyl-L-tryptophane-treated mouse skin elastic fibers surrounding early anagen hair cycle phase hair bulbs seem to accumulate more than in vehicle-treated mouse skin); Mus musculus [Morisaki 2013]
- malfunction (inhibitors of NEP with a lesser degree of specificity can treat hypertension with an increased risk of cerebral deposition of amyloid-beta); Homo sapiens [Ul-Haq 2016]
- malfunction (the role of NEP in neuropathy related to either insulin-deficient diabetes or diet-induced obesity using NEP deficient (-/-) mice is explored. Glucose disposal is impaired in both C57Bl/6 and NEP -/- mice fed a high fat diet. Thermal hypoalgesia and nerve conduction slowing are present in both streptozotocin-diabetic and high fat fed C57Bl/6 mice but not in NEP -/- mice exposed to either streptozotocin-induced diabetes or a high fat diet); Mus musculus [Davidson 2009]
- malfunction (treatment of cells with TPI2155-14 and TPI2155-17, specific inhibitors for ADAM-17 protease, EC 3.4.24.86, results in a significant decrease in neprilysin activity in media, implicating a possible role for ADAM-17 in neprilysin release); Homo sapiens [Kuruppu 2014]
- metabolism (in the peripheral system, neutral endopeptidase neprilysin (NEP) regulates hypertension and heart related diseases, while its closest homologue, neprilysin-2 (NEP2), in the central nervous system controls Alzheimer's protein (amyloid-beta) deposition, and prevents its occurrence); Homo sapiens [Ul-Haq 2016]
- metabolism (in the peripheral system, neutral endopeptidase neprilysin (NEP) regulates hypertension and heart related diseases, while its closest homologue, neprilysin-2 (NEP2, EC 3.4.24._), in the central nervous system controls Alzheimer's protein (amyloid-beta) deposition, and prevents its occurrence); Homo sapiens [Ul-Haq 2016]
- metabolism (neprilysin-2 (NEP2), a NEP-like endopeptidase, cooperates with neprilysin (NEP) to control amyloid-beta peptide levels in the brain); Rattus norvegicus, Homo sapiens, Mus musculus [Marr 2014]
- metabolism (the non-membrane bound form of neprilysin with catalytic activity has the potential to cleave substrates throughout the blood circulation with systemic effects. A likely role of exosomes and protease ADAM-17 in release of the enzyme, overview); Homo sapiens [Kuruppu 2014]
- physiological function (CD10, a cell-surface neutral endopetidase, is involved in the maintenance of homeostasis, in neoplastic transformation, and in tumor progression through the enzymatic inactivation of bioactive peptides. CD10 is suggested to function as a tumor-suppressor gene, and to inactivate neuropeptide growth factors implicated in cancer progression); Homo sapiens [Gunia 2010]
- physiological function (N-terminal truncated Abeta4-42 is a substrate for neprilysin degradation in vitro and in vivo); Homo sapiens [Hornung 2019]
- physiological function (a genetic case-control association study is performed investigating GT-repeat polymorphism in the NEP promoter region as well as 18 tag-SNPs in six linkage disequilibrium blocks in the NEP gene region in a large sample of complex regional pain syndrome patients. No significant genetic association is observed); Homo sapiens [Huehne 2010]
- physiological function (amyloid beta-induced death of hippocampal neuron of APP/PS1 mice is inhibited by human recombinant soluble enzyme, overview); Homo sapiens [Park 2013]
- physiological function (inhibition of NEP by the opiorphin homologs influence the physiology of a wide variety of tissues by causing extended binding time of peptide agonists to their receptors such as G-protein-coupled receptors (GPCRs)); Homo sapiens, Rattus norvegicus [Davies 2009]
- physiological function (molecular interactions between arsenic microcrystals and membrane-bound CD10 to be implicated in arsenic-induced carcinogenesis); Homo sapiens [Gunia 2010]
- physiological function (neprilysin (NEP) is responsible for degrading several substrates related to cognition); Rattus norvegicus [de Oliveira 2018]
- physiological function (neprilysin decreases islet amyloid deposition by inhibiting human islet amyloid polypeptide fibril formation, rather than degrading human islet amyloid polypeptide); Mus musculus [Zraika 2010]
- physiological function (neprilysin degrades a variety of vasoactive peptides such as atrial natriuretic peptide, brain natriuretic peptide, bradykinin, adrenomedullin, and endothelin-1); Homo sapiens [Schiering 2016]
- physiological function (neprilysin inhibits coagulation through proteolytic inactivation of fibrinogen. The enzyme may have a role in regulating fibrin formation. Wild-type HSA-NEP and mutant HSA-NEPv impair coagulation, increasing prothrombin time (PT) and activated partial thromboplastin time (APTT) in plasma samples and abolishing fibrin formation from fibrinogen. This effect is mediated through cleavage of the N-termini of the Aalpha- and Bbeta-chains of fibrinogen thereby significantly impairing initiation of fibrin formation by thrombin); Homo sapiens [Burrell 2016]
- physiological function (neprilysin is a neutral endopeptidase, is one of the major amyloid beta-degrading enzymes in the brain); Homo sapiens [Sato 2012]
- physiological function (neprilysin is a transmembrane M13 zinc metalloprotease responsible for the degradation of several biologically active peptides including insulin, enkephalin, substance P, bradykinin, endothelin-1, neurotensin and amyloid-beta); Homo sapiens [Moss 2018]
- physiological function (neutral endopeptidase neprilysin (NEP) regulates hypertension and heart related diseases); Homo sapiens [Ul-Haq 2016]
- physiological function (the enzyme degrades a number of physiological peptides that are involved in processes such as blood pressure regulation and nociception); Homo sapiens [Webster 2014]
- physiological function (the enzyme inhibits the pulmonary vasodilation by pulmonary vasodilative vasoactive intestinal peptide, VIP, in lungs of subjects with pathophysiology of pulmonary hypertension (due to a deficiency in VIP) by rapid inactivation of VIP); Homo sapiens [Leuchte 2015]
- physiological function (the metalloprotease neprilysin degrades and inactivates apelin peptides. The apelinergic system is a mammalian peptide hormone network with key physiological roles. Apelin isoforms and analogues are believed to be promising therapeutics for cardiovascular disease. Involvement of NEP in the apelinergic system. In vitro NEP proteolysis generates fragments that lack the ability to bind to the apelin receptor, NEP protease fully inactivates apelin); Homo sapiens [McKinnie 2016]
- physiological function (the role of neprilysin in regulating the hair cycle, a cyclic process of growing, regressing and resting phases, i.e. anagen, catagen, and telogen, respectively. The enzyme degrades elastin, which is associated with skin elasticity); Homo sapiens, Rattus norvegicus, Mus musculus [Morisaki 2013]

References:
[Stephenson 1988] Stephenson, S.L.; Kenny, A.J. The metabolism of neuropeptides. Hydrolysis of peptides by the phosphoramidon-insensitive rat kidney enzyme endopeptidase-2 and by rat microvillar membranes (1988), Biochem. J., 255, 45-51.
[Pauwels 1989] Pauwels, S.; Najdovski, T.; Dimaline, R.; Lee, C.M.; Deschodt-Lanckman, M. Degradation of human gastrin and CCK by endopeptidase 24.11: differential behaviour of the sulphated and unsulphated peptides (1989), Biochim. Biophys. Acta, 996, 82-88.
[Malfroy 1987a] Malfroy, B.; Burnier, J. New substrates for enkephalinase (neutral endopeptidase) based on fluorescence energy transfer (1987), Biochem. Biophys. Res. Commun., 143, 58-66.
[Jackson 1986] Jackson, D.G.; Hersh, L.B. Reaction of neutral endopeptidase 24.11 (enkephalinase) with arginine reagents (1986), J. Biol. Chem., 261, 8649-8654.
[Dion 1997] Dion, N.; Cohen, P.; Crine, P.; Boileau, G. Characterisation of neprilysin (EC 3.4.24.11) S2 subsite (1997), FEBS Lett., 411, 140-144.
[Hooper 1985] Hooper, N.M.; Kenny, A.J.; Turner, A.J. The metabolism of neuropeptides. Neurokinin A (substance K) is a substrate for endopeptidase-24.11 but not for peptidyl dipeptidase A (angiotensin-converting enzyme) (1985), Biochem. J., 231, 357-361.
[Kenny 1985] Kenny, A.J.; Bowes, M.A.; Gee, N.S.; Matsas, R. Endopeptidase-24.11: a cell-surface enzyme for metabolizing regulatory peptides (1985), Biochem. Soc. Trans., 13, 293-295.
[Matsas 1984a] Matsas, R.; Kenny, A.J.; Turner, A.J. The metabolism of neuropeptides. The hydrolysis of peptides, including enkephalins, tachykinins and their analogues, by endopeptidase-24.11 (1984), Biochem. J., 223, 433-440.
[Relton 1983] Relton, J.M.; Gee, N.S.; Matsas, R.; Turner, A.J.; Kenny, A.J. Purification of endopeptidase-24.11 ( enkephalinase ) from pig brain by immunoadsorbent chromatography (1983), Biochem. J., 215, 519-523.
[Fulcher 1983] Fulcher, I.S.; Kenny, A.J. Proteins of the kidney microvillar membrane. The amphipathic forms of endopeptidase purified from pig kidneys (1983), Biochem. J., 211, 743-753.
[Lian 1996] Lian, W.; Wu, D.; Konings, W.N.; Mierau, I.; Hersh, L.B. Heterologous expression and characterization of recombinant Lactococcus lactis neutral endopeptidase (neprilysin) (1996), Arch. Biochem. Biophys., 333, 121-126.
[Landry 1993] Landry, C.; Santagata, P.; Bawab, W.; Fournie-Zaluski, M.C.; Roques, B.P.; Vinay, P.; Crine, P. Characterization of neutral endopeptidase 24.11 in dog glomeruli (1993), Biochem. J., 291, 773-779.
[Malfroy 1982] Malfroy, B.; Schwartz, J.C. Properties of enkephalinase from rat kidney: comparison of dipeptidyl-carboxypeptidase and endopeptidase activities (1982), Biochem. Biophys. Res. Commun., 106, 276-285.
[Orlowski 1981] Orlowski, M.; Wilk, S. Purification and specificity of a membrane-bound metalloendopeptidase from bovine pituitaries (1981), Biochemistry, 20, 4942-4950.
[Welches 1993] Welches, W.R.; Broshihan, K.B.; Ferrario, C.M. A comparison of the properties and enzymatic activities of three angiotensin processing enzymes: angiotensin converting enzyme, prolyl endopeptidase and neutral endopeptidase 24.11 (1993), Life Sci., 52, 1461-1480.
[Rice 2004] Rice, G.I.; Thomas, D.A.; Grant, P.J.; Turner, A.J.; Hooper, N.M. Evaluation of angiotensin-converting enzyme (ACE), its homologue ACE2 and neprilysin in angiotensin peptide metabolism (2004), Biochem. J., 383, 45-51.
[de Gortari 2007] de Gortari, P.; Vargas, M.A.; Martinez, A.; Garcia-Vazquez, A.I.; Uribe, R.M.; Chavez-Gutierrez, L.; Magdaleno, V.; Boileau, G.; Charli, J.L.; Joseph-Bravo, P. Stage-specific modulation of neprilysin and aminopeptidase N in the limbic system during kindling progression (2007), J. Mol. Neurosci., 33, 252-261.
[Barros 2007] Barros, N.M.; Campos, M.; Bersanetti, P.A.; Oliveira, V.; Juliano, M.A.; Boileau, G.; Juliano, L.; Carmona, A.K. Neprilysin carboxydipeptidase specificity studies and improvement in its detection with fluorescence energy transfer peptides (2007), Biol. Chem., 388, 447-455.
[Moro 2007] Moro, C.; Klimcakova, E.; Lafontan, M.; Berlan, M.; Galitzky, J. Phosphodiesterase-5A and neutral endopeptidase activities in human adipocytes do not control atrial natriuretic peptide-mediated lipolysis (2007), Br. J. Pharmacol., 152, 1102-1110.
[Davidson 2009] Davidson, E.; Coppey, L.; Lu, B.; Arballo, V.; Calcutt, N.A.; Gerard, C.; Yorek, M. The roles of streptozotocin neurotoxicity and neutral endopeptidase in murine experimental diabetic neuropathy (2009), Exp. Diabetes Res., 2009, 431980.
[Zraika 2010] Zraika, S.; Aston-Mourney, K.; Marek, P.; Hull, R.L.; Green, P.S.; Udayasankar, J.; Subramanian, S.L.; Raleigh, D.P.; Kahn, S.E. Neprilysin impedes islet amyloid formation by inhibition of fibril formation rather than peptide degradation (2010), J. Biol. Chem., 285, 18177-18183.
[Davies 2009] Davies, K.P. The role of opiorphins (endogenous neutral endopeptidase inhibitors) in urogenital smooth muscle biology (2009), J. Sex Med., 6 Suppl 3, 286-291.
[Gunia 2010] Gunia, S. Molecular interaction between arsenic hydrate microcrystals and the cell-surface endopeptidase CD10 (neprilysin) - a possible link to the development of renal and cutaneous malignancies upon occupational exposure to arsenic compounds? (2010), Med. Hypotheses, 75, 35-37.
[Huehne 2010] Huehne, K.; Schaal, U.; Leis, S.; Uebe, S.; Gosso, M.F.; van den Maagdenberg, A.M.; Maihoefner, C.; Birklein, F.; Rautenstrauss, B.; Winterpacht, A. Lack of genetic association of neutral endopeptidase (NEP) with complex regional pain syndrome (CRPS) (2010), Neurosci. Lett., 472, 19-23.
[Hafez 2011] Hafez, D.; Huang, J.Y.; Huynh, A.M.; Valtierra, S.; Rockenstein, E.; Bruno, A.M.; Lu, B.; DesGroseillers, L.; Masliah, E.; Marr, R.A. Neprilysin-2 is an important beta-amyloid degrading enzyme (2011), Am. J. Pathol., 178, 306-312.
[Leuchte 2015] Leuchte, H.H.; Prechtl, C.; Callegari, J.; Meis, T.; Haziraj, S.; Bevec, D.; Behr, J. Augmentation of the effects of vasoactive intestinal peptide aerosol on pulmonary hypertension via coapplication of a neutral endopeptidase 24.11 inhibitor (2015), Am. J. Physiol. Lung Cell Mol. Physiol., 308, L563-L568.
[Kuruppu 2014] Kuruppu, S.; Rajapakse, N.W.; Minond, D.; Smith, A.I. Production of soluble neprilysin by endothelial cells (2014), Biochem. Biophys. Res. Commun., 446, 423-427.
[Park 2013] Park, M.H.; Lee, J.K.; Choi, S.; Ahn, J.; Jin, H.K.; Park, J.S.; Bae, J.S. Recombinant soluble neprilysin reduces amyloid-beta accumulation and improves memory impairment in Alzheimers disease mice (2013), Brain Res., 1529, 113-124.
[Marr 2014] Marr, R.A.; Hafez, D.M. Amyloid-beta and Alzheimers disease: the role of neprilysin-2 in amyloid-beta clearance (2014), Front. Aging Neurosci., 6, 187.
[Pope 2014] Pope, D.; Madura, J.D.; Cascio, M. beta-Amyloid and neprilysin computational studies identify critical residues implicated in binding specificity (2014), J. Chem. Inf. Model., 54, 1157-1165.
[Sato 2012] Sato, K.; Tanabe, C.; Yonemura, Y.; Watahiki, H.; Zhao, Y.; Yagishita, S.; Ebina, M.; Suo, S.; Futai, E.; Murata, M.; Ishiura, S. Localization of mature neprilysin in lipid rafts (2012), J. Neurosci. Res., 90, 870-877.
[Sexton 2012] Sexton, T.; Hitchcook, L.J.; Rodgers, D.W.; Bradley, L.H.; Hersh, L.B. Active site mutations change the cleavage specificity of neprilysin (2012), PLoS ONE, 7, e32343.
[Morisaki 2013] Morisaki, N.; Ohuchi, A.; Moriwaki, S. The role of neprilysin in regulating the hair cycle (2013), PLoS ONE, 8, e55947.
[Webster 2014] Webster, C.I.; Burrell, M.; Olsson, L.L.; Fowler, S.B.; Digby, S.; Sandercock, A.; Snijder, A.; Tebbe, J.; Haupts, U.; Grudzinska, J.; Jermutus, L.; Andersson, C. Engineering neprilysin activity and specificity to create a novel therapeutic for Alzheimers disease (2014), PLoS ONE, 9, e104001.
[McKinnie 2016] McKinnie, S.M.; Fischer, C.; Tran, K.M.; Wang, W.; Mosquera, F.; Oudit, G.Y.; Vederas, J.C. The metalloprotease neprilysin degrades and inactivates apelin peptides (2016), ChemBioChem, 17, 1495-1498 .
[Hornung 2019] Hornung, K.; Zampar, S.; Engel, N.; Klafki, H.; Liepold, T.; Bayer, T.A.; Wiltfang, J.; Jahn, O.; Wirths, O. N-terminal truncated Abeta4-42 is a substrate for neprilysin degradation in vitro and in vivo (2019), J. Alzheimers Dis., 67, 849-858 .
[Moss 2018] Moss, S.; Subramanian, V.; Acharya, K.R. High resolution crystal structure of substrate-free human neprilysin (2018), J. Struct. Biol., 204, 19-25 .
[Ul-Haq 2016] Ul-Haq, Z.; Usmani, S.; Iqbal, S.; Zia, S.R. In silico based investigation of dynamic variations in neprilysin (NEP and NEP2) proteins for extracting the point of specificity (2016), Mol. Biosyst., 12, 1024-1036 .
[de Oliveira 2018] de Oliveira, R.W.; Julian, G.S.; Perry, J.C.; Tufik, S.; Chagas, J.R. Chronic intermittent hypoxia induces changes on the expression and activity of neprilysin (EC 3.4.24.11) in the brain of rats (2018), Neurosci. Lett., 678, 43-47 .
[Burrell 2016] Burrell, M.; Henderson, S.J.; Ravnefjord, A.; Schweikart, F.; Fowler, S.B.; Witt, S.; Hansson, K.M.; Webster, C.I. Neprilysin inhibits coagulation through proteolytic inactivation of fibrinogen (2016), PLoS ONE, 11, e0158114 .
[Schiering 2016] Schiering, N.; DArcy, A.; Villard, F.; Ramage, P.; Logel, C.; Cumin, F.; Ksander, G.M.; Wiesmann, C.; Karki, R.G.; Mogi, M. Structure of neprilysin in complex with the active metabolite of sacubitril (2016), Sci. Rep., 6, 27909 .